MNXR198538: reaction in the MetaNetX namespace

Reaction: anditomin + CO2 + succinate + H2O = 2-oxoglutarate + andilesin C + O2
Mass and charge balanced.
Compounds:
- anditomin (MNXM1363761; metacycM:CPD-17343), C25H30O5, charge 0, SMILES C=C1[C@H]2C(=O)[C@]3(C)C[C@@H]4C(=O)OC[C@]14[C@@]1(CC[C@H]4C(C)(C)OC(=O)C=C[C@]4(C)[C@H]21)C3
- CO2 (MNXM13; chebi:16526), CO2, charge 0, SMILES O=C=O
- succinate (MNXM25; chebi:30031), C4H4O4, charge -2, SMILES O=C([O-])CCC(=O)[O-]
- H2O (WATER; mnx:WATER), H2O, charge 0, SMILES [H]O[H]
- 2-oxoglutarate (MNXM1368744; chebi:16810), C5H4O5, charge -2, SMILES O=C([O-])CCC(=O)C(=O)[O-]
- andilesin C (MNXM148078; chebi:223334), C25H32O5, charge 0, SMILES CC1(C)OC(=O)C=C[C@@]2(C)[C@H]1CC[C@@]13C[C@@]4(C)C[C@@H]5C(=O)OC[C@]51[C@@](C)(C[C@@H]23)C4=O
- O2 (MNXM735438; chebi:15379), O2, charge 0, SMILES O=O
EC numbers: 1.14.20

The same reaction in each source database:
- MetaCyc RXN-16093: andilesin C + 2-oxoglutarate + dioxygen => anditomin + succinate + CO2 + H2O
